Pathway figure: Intermediates in the Sox sulfur oxidation pathway are bound to a sulfane conjugate of the carrier protein SoxYZ
Paper: Intermediates in the Sox sulfur oxidation pathway are bound to a sulfane conjugate of the carrier protein SoxYZ. Daniel B. Grabarczyk, et al. PLoS One. 2017;12(3):e0173395. PMC5336275, F1

Caption: (A) The current Sox pathway model. The pathway cycle starts with an unmodified SoxYZ Cys side chain (top of the panel). Released electrons are transferred to cytochrome c. SoxYZ conjugates with longer chain sulfur species are generated by competition between SoxAX and SoxCD for SoxY(S)Z (bottom of the panel). SoxYZ species that have been identified in extracts of thiosulfate-grown P. pantotrophus [] are marked with an asterisk (*). (B) A revised model for the Sox pathway. The canonical Sox pathway model shown in (A) is modified to accommodate the results of the current work. The reactions in gray allow the activation of unconjugated SoxYZ.
